Tetradecanoylphorbol Acetate
Cyprinus carpio, Comparative Toxicogenomics Database, MeSH D013755

Tetradecanoylphorbol Acetate results in increased expression of mRNA:
- DAG1, GPR84, MAPK3, MPO, PRKCBA, RAF1 (PMID 30881588)
- CXCL12 (PMID 12880637)

Tetradecanoylphorbol Acetate results in increased expression of protein:
- MPO (PMID 30881588)

Interactions in context:
- [Chlorpyrifos co-treated with Tetradecanoylphorbol Acetate] results in increased expression of DAG1 mRNA (PMID 30881588)
- [Chlorpyrifos co-treated with Tetradecanoylphorbol Acetate] results in increased expression of GPR84 mRNA (PMID 30881588)
- [Chlorpyrifos co-treated with Tetradecanoylphorbol Acetate] results in increased expression of MAPK3 mRNA (PMID 30881588)
- [Chlorpyrifos co-treated with Tetradecanoylphorbol Acetate] results in increased expression of MPO mRNA (PMID 30881588)
- [Chlorpyrifos co-treated with Tetradecanoylphorbol Acetate] results in increased expression of MPO protein (PMID 30881588)
- [Chlorpyrifos co-treated with Tetradecanoylphorbol Acetate] results in increased expression of PRKCBA mRNA (PMID 30881588)
- [Chlorpyrifos co-treated with Tetradecanoylphorbol Acetate] results in increased expression of RAF1 mRNA (PMID 30881588)

Effects on cell and tissue processes:
- Chlorpyrifos inhibits the reaction [Tetradecanoylphorbol Acetate results in increased extracellular structure organization], in Neutrophils, Extracellular Traps (PMID 30881588)
- necrostatin-1 inhibits the reaction [Chlorpyrifos inhibits the reaction [Tetradecanoylphorbol Acetate results in increased extracellular structure organization]], in Neutrophils, Extracellular Traps (PMID 30881588)
- Tetradecanoylphorbol Acetate results in increased extracellular structure organization, in Neutrophils, Extracellular Traps (PMID 30881588)
- [Tetradecanoylphorbol Acetate co-treated with cylindrospermopsin] results in increased reactive oxygen species biosynthetic process, in Head Kidney, Leukocytes, Cells, Cultured (PMID 25639895)
- [Chlorpyrifos co-treated with Tetradecanoylphorbol Acetate] affects reactive oxygen species metabolic process, in Neutrophils (PMID 30881588)
- [[Chlorpyrifos co-treated with Tetradecanoylphorbol Acetate] affects reactive oxygen species metabolic process] which results in increased abundance of Reactive Oxygen Species, in Neutrophils (PMID 30881588)
- [necrostatin-1 co-treated with Chlorpyrifos co-treated with Tetradecanoylphorbol Acetate] affects reactive oxygen species metabolic process, in Neutrophils (PMID 30881588)
- [[necrostatin-1 co-treated with Chlorpyrifos co-treated with Tetradecanoylphorbol Acetate] affects reactive oxygen species metabolic process] which results in increased abundance of Reactive Oxygen Species, in Neutrophils (PMID 30881588)
- [necrostatin-1 co-treated with Tetradecanoylphorbol Acetate] affects reactive oxygen species metabolic process, in Neutrophils (PMID 30881588)
- [[necrostatin-1 co-treated with Tetradecanoylphorbol Acetate] affects reactive oxygen species metabolic process] which results in increased abundance of Reactive Oxygen Species, in Neutrophils (PMID 30881588)
- Tetradecanoylphorbol Acetate affects reactive oxygen species metabolic process, in Neutrophils (PMID 30881588)
- [Tetradecanoylphorbol Acetate affects reactive oxygen species metabolic process] which results in increased abundance of Reactive Oxygen Species, in Neutrophils (PMID 30881588)
